# GIT1
Type: protein
Organism: Homo sapiens
Identifier: Q9Y2X7
Protein name: ARF GTPase-activating protein GIT1

Targets:
1. GIT1 up-regulates the activity of ARHGEF6 by binding. PMID 26507661
2. GIT1 up-regulates the activity of MAP2K1 by binding. PMID 23325602
3. GIT1 up-regulates PLCG1 by binding. PMID 14523024
4. GIT1 up-regulates the activity of ARF6 as a guanine nucleotide exchange factor. PMID 39000072